Ortholog: MPBQ/MSBQ methyltransferase
KEGG ortholog K12502
Symbol: VTE3, APG1
EC: 2.1.1.295

Reactions catalysed
* 2-Methyl-6-phytylquinol + S-Adenosyl-L-methionine <=> 2,3-Dimethyl-5-phytylquinol + S-Adenosyl-L-homocysteine (R07501)
* S-Adenosyl-L-methionine + 2-Methyl-6-solanyl-1,4-benzoquinol <=> S-Adenosyl-L-homocysteine + Plastoquinol-9 (R10709)
* S-Adenosyl-L-methionine + 6-Geranylgeranyl-2-methylbenzene-1,4-diol <=> S-Adenosyl-L-homocysteine + 6-Geranylgeranyl-2,3-dimethylbenzene-1,4-diol (R10710)
* 2-Methyl-6-solanyl-1,4-benzoquinol + S-Adenosyl-L-methionine <=> Plastoquinone-9 + S-Adenosyl-L-homocysteine (R08783)

Pathways
* Ubiquinone and other terpenoid-quinone biosynthesis (map00130)
* Metabolic pathways (map01100)
* Biosynthesis of secondary metabolites (map01110)
* Biosynthesis of cofactors (map01240)

Modules
* Tocopherol/tocotorienol biosynthesis, homogentisate + phytyl/geranylgeranyl-PP => tocopherol/tocotorienol (M00112)
* Plastoquinone biosynthesis, homogentisate + solanesyl-PP => plastoquinol (M00933)

Functional classification
* Enzymes > 2. Transferases > 2.1  Transferring one-carbon groups > 2.1.1  Methyltransferases > 2.1.1.295  2-methyl-6-phytyl-1,4-hydroquinone methyltransferase

Genes in model organisms
* Arabidopsis thaliana (thale cress): APG1
* Oryza sativa japonica (Japanese rice): arsM2, E37

Cross-references
* GO: 0051741 0051742

References
* Cheng Z et al. Highly divergent methyltransferases catalyze a conserved reaction in tocopherol and plastoquinone synthesis in cyanobacteria and photosynthetic eukaryotes. Plant Cell 15:2343-56 (2003) doi:10.1105/tpc.013656
